Cby1 (MGI:MGI:1920989)
GO-CAM causal activity model. Organism: Mus musculus.

Annotated activities:
- Cby1 acts causally upstream of or within cilium assembly (occurs in nasopharynx epithelium) [PMID 19364920]
- Cby1 acts causally upstream of or within negative regulation of canonical Wnt signaling pathway [PMID 19364920]
- Cby1 acts causally upstream of or within floor plate development [PMID 29487109]
- Cby1 has protein binding; input Dzip1l [PMID 29487109]
- Cby1 has protein binding; input Dzip1 [PMID 29487109]
Other statements:
- Cby1 (located in centriole) [PMID 29487109]
- Cby1 (located in ciliary basal body (part of nasopharynx epithelium; part of epithelial cell)) [PMID 19364920]